Possible Homo sapiens genes, matched automatically to the figure's text: SRC, GRP, GRB2

Caption: The SCFA-GPCR-G-protein signaling pathways. The schematic illustrates the detailed molecular mechanisms by which acetate, propionate, and butyrate activate short-chain fatty acid (SCFA)-sensing G-protein-coupled receptors (GPCRs) (including GPR41, GPR43, and GPR109A) and signal through distinct heterotrimeric G proteins, thereby initiating the mitogen-activated protein kinase (MAPK) signaling pathway. MKK, MAPK kinase; MAPKKK, MAPK kinase kinase; Ras, rat sarcoma viral oncogene homolog; Raf, rapidly accelerated fibrosarcoma; Ras GAP, Ras GTPase activating protein; JNK, c-Jun-NH2-terminal kinase; MEK, mitogen-activated protein kinase/extracellular signal-regulated kinase kinase; ERK, extracellular signal-regulated kinase. The figure was created using BioRender (https://BioRender.com)
Paper: Short-chain fatty acids: key antiviral mediators of gut microbiota. Zhiqiang Xu, et al. Front Immunol. 2025;16(NA). PMC12331605, F2
Pathway figure: SCFA-GPCR-G-protein signaling pathways
